MNXR201344: reaction in the MetaNetX namespace

Reaction: a uridine in mRNA + NADH = a 5,6-dihydrouridine in mRNA + NAD(+)
Not balanced or not checked.
Compounds:
- a uridine in mRNA (MNXM1090934; rheaG:14658)
- NADH (MNXM10; chebi:57945), C21H27N7O14P2, charge -2, SMILES NC(=O)C1=CN([C@@H]2O[C@H](COP(=O)([O-])OP(=O)([O-])OC[C@H]3O[C@@H](N4C=NC5=C4N=CN=C5N)[C@H](O)[C@@H]3O)[C@@H](O)[C@H]2O)C=CC1
- a 5,6-dihydrouridine in mRNA (MNXM1563310; rheaG:17789)
- NAD(+) (MNXM8; chebi:57540), C21H26N7O14P2, charge -1, SMILES NC(=O)C1=CC=C[N+]([C@@H]2O[C@H](COP(=O)([O-])OP(=O)([O-])OC[C@H]3O[C@@H](N4C=NC5=C4N=CN=C5N)[C@H](O)[C@@H]3O)[C@@H](O)[C@H]2O)=C1

The same reaction in each source database:
- Rhea 69851: a 5,6-dihydrouridine in mRNA + NAD(+) = a uridine in mRNA + NADH + H(+)
